Caption: The signaling network of astrocyte-synapse interactions. (A) A simplified scheme of the different signaling pathways between synaptic terminals and astrocytes for the case of excitatory synapses in the hippocampus (see text for a detailed description). Action potentials arriving at the presynaptic terminal trigger release of glutamate, which can spill over from the synaptic cleft. Perisynaptic astrocytes take up glutamate using their plasma membrane transporters (EAATs) while glutamate, by acting on astrocytic metabotropic receptors (mGluRs), triggers Ca2+signaling in the astrocyte. This signaling pathway includes production of IP3 and causes an increase of cytosolic Ca2+ due to efflux of this ion from the endoplasmic reticulum (ER). At some synapses, such as in the dentate gyrus, the same Ca2+signaling pathway could also be mediated by astrocytic purinergic P2Y1 receptors, likely activated by synaptically-released ATP (see text for details). Astrocytic Ca2+ excitability can in turn lead to exocytotic release of several neuroactive substances (or “gliotransmitters”) such as glutamate (Glu), D-serine (D-ser) or ATP which can target specific receptors on pre- and post-synaptic terminals and differentially modulate synaptic transmission. Glutamate acting on presynaptic GluRs could enhance synaptic release, whereas ATP and its derivate adenosine (Adn) could depress it (red path) through presynaptic purinergic receptors (PRs). On the postsynaptic spines [depicted here by a standard RC circuit (Ermentrout and Terman, )], the ensuing effect of gliotransmitters could substantially modify postsynaptic currents by enhancing activation of NMDA receptors (D-serine) or by altering expressions of AMPA receptors therein. Astrocytes could also release TNFα by Ca2+-dependent activation of the matrix metalloprotease TNFα-converting enzyme (TACE), while extracellular TNFα could in turn regulate glutamate release from the astrocyte as well as postsynaptic AMPAR expression. Moreover astrocytic Ca2+ could also propagate across different regions of the same cell or to other neighboring astrocytes by intracellular IP3 diffusion through gap junction channels (GJCs) or via extracellular ATP-dependent pathways, extending gliotransmission to some distal sites away from the considered synapse. For clarity both endocannabinoid-mediated Ca2+signaling (Navarrete and Araque, ), retrograde activation of presynaptic glutamate receptors (Navarrete and Araque, ), regulation of postsynaptic NMDARs by presynaptic adenosine receptors (Deng et al., ), and the possibility for astrocyte-derived adenosine to enhance synaptic release (Panatier et al., ) are not included in this scheme. (B) Equivalent modeling scheme for astrocyte-synapse interactions. The astrocyte (ASTRO) constitutes a third active element of the tripartite synapse in addition to the presynaptic (PRE) and postsynaptic (POST) terminals. In its presence, the flow of input (IN) signals to the output (OUT) is no more unidirectional but presynaptically released neurotransmitter can affect astrocyte function through the interaction pathway A. In turn, the astrocyte can regulate both synaptic terminals via pathways B and C. In addition, the astrocyte could receive additional inputs from or send output to remote synapses in a heterosynaptic fashion (I/O).
Paper: Computational quest for understanding the role of astrocyte signaling in synaptic transmission and plasticity. Maurizio De Pittà, et al. Front Comput Neurosci. 2012;6:98. PMC3528083, F1
Pathway figure: Signaling network of astrocyte-synapse interactions
